Organism: Rhodopseudomonas palustris (strain BisB5)

Sub-pathway: XMP from xanthine
Step 1 of 1: Xanthine-guanine phosphoribosyltransferase, gene gpt (RPD_2243), UniProt Q138L1, EC 2.4.2.-, 2.4.2.22
  guanine + 5-phospho-alpha-D-ribose 1-diphosphate => GMP + diphosphate [RHEA:25424]
  xanthine + 5-phospho-alpha-D-ribose 1-diphosphate => XMP + diphosphate [RHEA:10800]
  hypoxanthine + 5-phospho-alpha-D-ribose 1-diphosphate => IMP + diphosphate [RHEA:17973]
  Cofactors: Mg(2+)
  Location: Cell inner membrane; Peripheral membrane protein
  Function: Purine salvage pathway enzyme that catalyzes the transfer of the ribosyl-5-phosphate group from 5-phospho-alpha-D-ribose 1-diphosphate (PRPP) to the N9 position of the 6-oxopurines guanine and xanthine to form the corresponding ribonucleotides GMP (guanosine 5'-monophosphate) and XMP (xanthosine 5'-monophosphate), with the release of PPi. To a lesser extent, also acts on hypoxanthine.
  Evidence for the pathway: by sequence model

Pathway: XMP biosynthesis via salvage pathway (purine metabolism) in Rhodopseudomonas palustris (strain BisB5).
